Pathway: selenocysteinyl-tRNA(Sec) biosynthesis
Organism: Bacillus cereus (strain G9842)

Class: Aminoacyl-tRNA biosynthesis

Sub-pathway: L-seryl-tRNA(Sec) from L-serine and tRNA(Sec)
Step 1 of 1: Serine--tRNA ligase, gene serS (BCG9842_B5302), UniProt B7IS31, EC 6.1.1.11
  tRNA(Ser) + L-serine + ATP = L-seryl-tRNA(Ser) + AMP + diphosphate + H(+) [RHEA:12292]
  tRNA(Sec) + L-serine + ATP = L-seryl-tRNA(Sec) + AMP + diphosphate + H(+) [RHEA:42580]
  Location: Cytoplasm
  Evidence for the pathway: by sequence model
